Isopentenyl diphosphate biosynthesis via DXP pathway in Bartonella tribocorum (strain DSM 28219 / CCUG 45778 / CIP 105476 / IBS 506)

Class: Isoprenoid biosynthesis

Sub-pathway: isopentenyl diphosphate from 1-deoxy-D-xylulose 5-phosphate
Step 2 of 6: Bifunctional enzyme IspD/IspF, gene ispDF (BT_0870), UniProt A9IS87, EC 2.7.7.60, 4.6.1.12
  2-C-methyl-D-erythritol 4-phosphate + CTP + H(+) = 4-CDP-2-C-methyl-D-erythritol + diphosphate [RHEA:13429]
  4-CDP-2-C-methyl-D-erythritol 2-phosphate = 2-C-methyl-D-erythritol 2,4-cyclic diphosphate + CMP [RHEA:23864]
  Cofactors: a divalent metal cation
  Function: Bifunctional enzyme that catalyzes the formation of 4-diphosphocytidyl-2-C-methyl-D-erythritol from CTP and 2-C-methyl-D-erythritol 4-phosphate (MEP) (IspD), and catalyzes the conversion of 4-diphosphocytidyl-2-C-methyl-D-erythritol 2-phosphate (CDP-ME2P) to 2-C-methyl-D-erythritol 2,4-cyclodiphosphate (ME-CPP) with a corresponding release of cytidine 5-monophosphate (CMP) (IspF).
  Evidence for the pathway: by sequence model
Step 3 of 6: 4-diphosphocytidyl-2-C-methyl-D-erythritol kinase, gene ispE (BT_0633), UniProt A9IQK8, EC 2.7.1.148
  4-CDP-2-C-methyl-D-erythritol + ATP = 4-CDP-2-C-methyl-D-erythritol 2-phosphate + ADP + H(+) [RHEA:18437]
  Function: Catalyzes the phosphorylation of the position 2 hydroxy group of 4-diphosphocytidyl-2C-methyl-D-erythritol.
  Evidence for the pathway: by sequence model
Step 4 of 6: Bifunctional enzyme IspD/IspF, gene ispDF (BT_0870), UniProt A9IS87, EC 2.7.7.60, 4.6.1.12
  2-C-methyl-D-erythritol 4-phosphate + CTP + H(+) = 4-CDP-2-C-methyl-D-erythritol + diphosphate [RHEA:13429]
  4-CDP-2-C-methyl-D-erythritol 2-phosphate = 2-C-methyl-D-erythritol 2,4-cyclic diphosphate + CMP [RHEA:23864]
  Cofactors: a divalent metal cation
  Evidence for the pathway: by sequence model
Step 5 of 6: 4-hydroxy-3-methylbut-2-en-1-yl diphosphate synthase (flavodoxin), gene ispG (BT_2457), UniProt A9IYW1, EC 1.17.7.3
  (2E)-4-hydroxy-3-methylbut-2-enyl diphosphate + oxidized [flavodoxin] + H2O + 2 H(+) = 2-C-methyl-D-erythritol 2,4-cyclic diphosphate + reduced [flavodoxin] [RHEA:43604]
  Cofactors: [4Fe-4S] cluster
  Evidence for the pathway: by sequence model
Step 6 of 6: 4-hydroxy-3-methylbut-2-enyl diphosphate reductase, gene ispH (BT_0655), UniProt A9IQQ9, EC 1.17.7.4
  isopentenyl diphosphate + 2 oxidized [2Fe-2S]-[ferredoxin] + H2O = (2E)-4-hydroxy-3-methylbut-2-enyl diphosphate + 2 reduced [2Fe-2S]-[ferredoxin] + 2 H(+) [RHEA:24488]
  dimethylallyl diphosphate + 2 oxidized [2Fe-2S]-[ferredoxin] + H2O = (2E)-4-hydroxy-3-methylbut-2-enyl diphosphate + 2 reduced [2Fe-2S]-[ferredoxin] + 2 H(+) [RHEA:24825]
  Cofactors: [4Fe-4S] cluster
  Evidence for the pathway: by sequence model
